Reaction: Glutaminyl-Prolyl-Glutamate (MNXM744710) [side 1] = Glutaminyl-Prolyl-Glutamate (MNXM744710) [side 2]
Mass and charge balanced. Transport between compartments.
Compounds:
- Glutaminyl-Prolyl-Glutamate (MNXM744710; biggM:glnproglu), C15H23N4O7, charge -1, SMILES NC(=O)CC[C@@H](N)C(=O)N1CCC[C@@H]1C(=O)N[C@H](CCC(=O)[O-])C(=O)O

The same reaction in each source database:
- BiGG: Glutaminyl-Prolyl-Glutamate [model boundary] = Glutaminyl-Prolyl-Glutamate [extracellular]

Names: Exchange of GlnProGlu

Source identifiers: BiGG EX_glnproglu_e
MetaNetX MNXR156772
